L-tryptophan degradation X (mammalian, via tryptamine) (MetaCyc pathway; reactions matched in BKMS-react)

-  (EC 1.1.1); indole-3-acetaldehyde reductase (NADPH) (EC 1.1.1.191); alcohol dehydrogenase (NADP+) (EC 1.1.1.2) [Homo sapiens AKR1A1, AKR7A3; Mus musculus Akr1a1; Saccharomyces cerevisiae S288C ADH6, ADH7, YPR1; Escherichia coli K-12 ahr, dkgA, dkgB, gpr, yahK, yeaE, yqhD]; aldose reductase (EC 1.1.1.21) [Homo sapiens AKR1B1; Mus musculus Akr1b7, Akr1b8, Akr1b1; Saccharomyces cerevisiae S288C GRE3]: (indol-3-yl)ethanol + NADP+ = (indol-3-yl)acetaldehyde + NADPH + H+
   note: natural substrates
   ids: KEGG R02680; MetaCyc 1.1.1.191-RXN,RXN-5603; SABIO-RK 2575; BRENDA BR29245
- L-tryptophan decarboxylase (EC 4.1.1.105); aromatic-L-amino-acid decarboxylase (EC 4.1.1.28) [Homo sapiens DDC; Mus musculus Ddc]; phenylalanine decarboxylase (EC 4.1.1.53): L-tryptophan = tryptamine + CO2
   note: natural substrates
   ids: KEGG R00685; MetaCyc AROMATIC-L-AMINO-ACID-DECARBOXYLASE-RXN; SABIO-RK 1065; BRENDA BR52265
- xanthine dehydrogenase (EC 1.17.1.4) [Homo sapiens XDH; Mus musculus Xdh; Escherichia coli K-12 xdhA, xdhB; Arabidopsis thaliana XDH1, XDH2; Bacillus subtilis subsp. subtilis str. 168 pucA, pucC, pucD, pucE]; aldehyde dehydrogenase (NAD+) (EC 1.2.1.3) [Homo sapiens ALDH1A1, ALDH1B1, ALDH3A2, ALDH3B2, ALDH7A1, ALDH9A1, ALDH2; Mus musculus Aldh1a1, Aldh1a7, Aldh1b1, Aldh3a2, Aldh3b2, Aldh3b3, Aldh7a1, Aldh9a1, Aldh2; Saccharomyces cerevisiae S288C ALD2, ALD3, HFD1; Arabidopsis thaliana ALDH22A1, ALDH2B4, ALDH2B7, ALDH2C4, ALDH3F1, ALDH3H1, ALDH3I1, ALDH7B4; Bacillus subtilis subsp. subtilis str. 168 ywdH, aldX, dhaS, aldY]; phenylacetaldehyde dehydrogenase (EC 1.2.1.39) [Escherichia coli K-12 feaB]; aldehyde dehydrogenase [NAD(P)+] (EC 1.2.1.5) [Homo sapiens ALDH3A1, ALDH3B1; Mus musculus Aldh3a1, Aldh3b1; Saccharomyces cerevisiae S288C ALD4]; L-glutamate gamma-semialdehyde dehydrogenase (EC 1.2.1.88) [Homo sapiens ALDH4A1; Mus musculus Aldh4a1; Saccharomyces cerevisiae S288C PUT2; Escherichia coli K-12 putA; Arabidopsis thaliana ALDH12A1; Bacillus subtilis subsp. subtilis str. 168 putC, rocA]: indole-3-acetaldehyde + NAD+ + H2O = indole-3-acetate + NADH + H+
   note: natural substrates
   ids: KEGG R02678; MetaCyc RXN-10715,RXN-5581_WOP; SABIO-RK 2573; BRENDA BS231578
- putrescine oxidase (EC 1.4.3.10); primary-amine oxidase (EC 1.4.3.21) [Homo sapiens AOC2, AOC3, MAOA, MAOB; Mus musculus Aoc2, Aoc3, Maoa, Maob; Escherichia coli K-12 tynA; Arabidopsis thaliana At1g31672, AO1, CuAOalpha2, CuAOalpha3, CuAOgamma1, CuAOgamma2, CuAOzeta]; diamine oxidase (EC 1.4.3.22) [Homo sapiens AOC1; Mus musculus Aoc1]; monoamine oxidase (EC 1.4.3.4) [Homo sapiens MAOA, MAOB; Mus musculus Maoa, Maob]; pyridoxal 5'-phosphate synthase (EC 1.4.3.5) [Homo sapiens PNPO; Mus musculus Pnpo; Saccharomyces cerevisiae S288C PDX3; Escherichia coli K-12 pdxH; Arabidopsis thaliana PPOX1, PPOX2]; non-specific polyamine oxidase (EC 1.5.3.17) [Saccharomyces cerevisiae S288C FMS1; Arabidopsis thaliana PAO1, PAO3]: tryptamine + H2O + O2 = 1H-indol-3-yl-acetaldehyde + NH3 + H2O2
   note: natural substrates
   ids: KEGG R02173; MetaCyc RXN-1401; SABIO-RK 2147; BRENDA BS260300
Gene names in square brackets are Swiss-Prot proteins with that EC number.